retene
Homo sapiens, Comparative Toxicogenomics Database, MeSH C447880

Retene results in increased expression of mRNA:
- ALDH3A1, CYP1A1, CYP1B1, GSTA1, HMOX1, NQO1 (PMID 38673911)

Retene results in increased activity of protein:
- NR1I3 (PMID 28927721)

Interactions in context:
- [retene co-treated with benzo(a)fluorene co-treated with benzo(b)fluorene co-treated with benzo(c)fluorene co-treated with triphenylene co-treated with benzo(e)pyrene co-treated with 1,12-benzoperylene] results in increased expression of ALDH3A1 mRNA (PMID 38673911)
- retene inhibits the reaction [Metribolone results in increased activity of AR protein] (PMID 18324785)
- [retene co-treated with benzo(a)fluorene co-treated with benzo(b)fluorene co-treated with benzo(c)fluorene co-treated with triphenylene co-treated with benzo(e)pyrene co-treated with 1,12-benzoperylene] results in increased expression of CYP1A1 mRNA (PMID 38673911)
- [retene co-treated with benzo(a)fluorene co-treated with benzo(b)fluorene co-treated with benzo(c)fluorene co-treated with triphenylene co-treated with benzo(e)pyrene co-treated with 1,12-benzoperylene] results in increased expression of CYP1B1 mRNA (PMID 38673911)
- [retene co-treated with benzo(a)fluorene co-treated with benzo(b)fluorene co-treated with benzo(c)fluorene co-treated with triphenylene co-treated with benzo(e)pyrene co-treated with 1,12-benzoperylene] results in increased expression of HMOX1 mRNA (PMID 38673911)
- [retene co-treated with benzo(a)fluorene co-treated with benzo(b)fluorene co-treated with benzo(c)fluorene co-treated with triphenylene co-treated with benzo(e)pyrene co-treated with 1,12-benzoperylene] results in increased expression of TJP2 mRNA (PMID 38673911)
